A biochemical reaction

## Equation
Echinenone + 2 Reduced ferredoxin + H+ + Oxygen <=> 3'-Hydroxyechinenone + 2 Oxidized ferredoxin + H2O

## Compounds
- H2O (C00001, H2O)
- Oxygen (C00007, O2)
- H+ (C00080, H)
- Reduced ferredoxin (C00138)
- Oxidized ferredoxin (C00139)
- Echinenone (C08592, C40H54O)
- 3'-Hydroxyechinenone (C15965, C40H54O2)

## Substrate-product pairs
- Echinenone / 3'-Hydroxyechinenone (RC00478)

## Pathways
- Carotenoid biosynthesis (map00906)
- Biosynthesis of secondary metabolites (map01110)

The reaction described above: echinenone,reduced ferredoxin [iron-sulfur] cluster:oxygen 3-oxidoreductase
KEGG reaction R07561

## Enzymes
- beta-carotene 3-hydroxylase (EC 1.14.15.24)
- (EC 1.14.13.-)

## Orthologs
- beta-carotene hydroxylase (crtR, K02294)
- beta-carotene 3-hydroxylase (crtZ, K15746): Arabidopsis BETA-OHASE_1, BETA-OHASE_2
- beta-carotene 4-ketolase/3-hydroxylase (CRTS, ASY, K23037)

## Comment
- beta-carotene hydroxylase(crtR,crtZ)
